chromanol derivatives biosynthetic gene cluster (FunBGCs FBGC00689)

Organism: Aspergillus pseudotamarii CBS 117625
Core enzymes: NR-PKS, PT (DMATS)

Genes, in cluster order
- BDV38DRAFT_292932 (XP_031913545.1): cytochrome P450 monooxygenase BDV38DRAFT_292932
- psetPT (BDV38DRAFT_283031; XP_031913546.1): DMATS-type prenyltransferase PsetPT
- BDV38DRAFT_271328 (XP_031913547.1): metallo-beta-lactamase-like hydrolase BDV38DRAFT_271328
- BDV38DRAFT_283033 (XP_031913548.1): polyketide synthase BDV38DRAFT_283033
- BDV38DRAFT_283034 (XP_031913549.1): short-chain dehydrogenase/reductase BDV38DRAFT_283034
- BDV38DRAFT_271331 (XP_031913550.1): methyltransferase BDV38DRAFT_271331
- BDV38DRAFT_283036 (XP_031913551.1): cytochrome P450 monooxygenase BDV38DRAFT_283036
- BDV38DRAFT_292941 (XP_031913552.1): glucose-methanol-choline family oxidoreductase BDV38DRAFT_292941
- BDV38DRAFT_246848 (XP_031913553.1): transcription factor BDV38DRAFT_246848

References: PMID 38404388, doi:10.1039/D3SC06001B